QPRT (quinolinate phosphoribosyltransferase)
Signalling relations curated in SPIKE. Organism: Homo sapiens.

- Interacts with: KPNA6 (IP) [PMID 16713569]; KPNA5 (IP) [PMID 16713569]; KRTAP4-12 (IP) [PMID 16189514, 16713569]; SUFU (IP) [PMID 16189514]